Organism: Mesorhizobium japonicum (strain LMG 29417 / CECT 9101 / MAFF 303099) (Mesorhizobium loti (strain MAFF 303099))

Member: Anhydro-N-acetylmuramic acid kinase, gene anmK (mll7241), UniProt Q986R4, EC 2.7.1.170
  1,6-anhydro-N-acetyl-beta-muramate + ATP + H2O = N-acetyl-D-muramate 6-phosphate + ADP + H(+) [RHEA:24952]
  Function: Catalyzes the specific phosphorylation of 1,6-anhydro-N-acetylmuramic acid (anhMurNAc) with the simultaneous cleavage of the 1,6-anhydro ring, generating MurNAc-6-P. Is required for the utilization of anhMurNAc either imported from the medium or derived from its own cell wall murein, and thus plays a role in cell wall recycling.
  Evidence for the pathway: by sequence model
Member: N-acetylmuramic acid 6-phosphate etherase, gene murQ (mll7248), UniProt Q986Q8, EC 4.2.1.126
  N-acetyl-D-muramate 6-phosphate + H2O = N-acetyl-D-glucosamine 6-phosphate + (R)-lactate [RHEA:26410]
  Evidence for the pathway: by sequence model

Pathway: 1,6-anhydro-N-acetylmuramate degradation (amino-sugar metabolism) in Mesorhizobium japonicum (strain LMG 29417 / CECT 9101 / MAFF 303099) (Mesorhizobium loti (strain MAFF 303099)).
